CTP biosynthesis via de novo pathway in Bordetella bronchiseptica (strain ATCC BAA-588 / NCTC 13252 / RB50) (Alcaligenes bronchisepticus)

Class: Pyrimidine metabolism

Sub-pathway: UDP from UMP (UMPK route)
Step 1 of 1: Uridylate kinase, gene pyrH (BB2607), UniProt Q7WJ92, EC 2.7.4.22
  UMP + ATP = UDP + ADP [RHEA:24400]
  Regulation: Inhibited by UTP.
  Location: Cytoplasm
  Function: Catalyzes the reversible phosphorylation of UMP to UDP.
  Evidence for the pathway: by sequence model

Sub-pathway: CTP from UDP
Step 2 of 2: CTP synthase, gene pyrG (BB3706), UniProt Q7WD72, EC 6.3.4.2
  UTP + L-glutamine + ATP + H2O = CTP + L-glutamate + ADP + phosphate + 2 H(+) [RHEA:26426]
  L-glutamine + H2O = L-glutamate + NH4(+) [RHEA:15889]
  UTP + NH4(+) + ATP = CTP + ADP + phosphate + 2 H(+) [RHEA:16597]
  Regulation: Allosterically activated by GTP, when glutamine is the substrate; GTP has no effect on the reaction when ammonia is the substrate. The allosteric effector GTP functions by stabilizing the protein conformation that binds the tetrahedral intermediate(s) formed during glutamine hydrolysis. Inhibited by the product CTP, via allosteric rather than competitive inhibition.
  Evidence for the pathway: by sequence model
